A human disease entry

[Genes]
* IGSF3 (immunoglobulin superfamily member 3)

Name of this disease: Lacrimal duct defect
KEGG disease H02514
Category: Congenital malformation

Lacrimal duct defect (LCDD) is a congenital disease characterized by lacrimal duct partial absence or total lacrimal duct absence. LCDD is one of the causes of epiphora in infants and adolescents. Mutations in IGSF3 gene have been found in the patients with congenital absence of lacrimal puncta and canaliculi.

[Classification]
* Human diseases in ICD-11 classification > 20 Developmental anomalies > Structural developmental anomalies primarily affecting one body system > Structural developmental anomalies of the eye, eyelid or lacrimal apparatus > LA14  Structural developmental anomalies of eyelid, lacrimal apparatus or orbit

[Cross-references]
* ICD-11: LA14.14
* MeSH: D007767
* OMIM: 149700

[References]
* Wang F et al. Preliminary report on screening IGSF3 gene mutation in families with congenital absence of lacrimal puncta and canaliculi. Int J Ophthalmol 13:1351-1355 (2020) doi:10.18240/ijo.2020.09.02
